PANX1
Organism: Homo sapiens

Complexes listed under this subunit:
PANX1 x7 [PDB; PDB:6m66, PDB:6lto, PDB:6wbi, PDB:8gyo, PDB:6v6d, PDB:6m67, PDB:6wbm, PDB:7dwb]